Drug: Mecysteine (INN)
KEGG drug D08164
Also called: Methyl cysteine

Properties
- Formula: C4H9NO2S
- Exact mass: 135.0354
- Mol weight: 135.19

Efficacy
- Mucolytic

Comment
- Cysteine derivative

Cross-references
- CAS: 2485-62-3
- PubChem: 96024854
- PDB-CCD: CMT[PDBj]
- LigandBox: D08164
- NIKKAJI: J191.765J
